Reaction: Chondroitin sulfate A (GalNAc4S-GlcA), degradation product 1 (MNXM10936) + sulfate (MNXM58) = Chondroitin sulfate A (GalNAc4S-GlcA), free chain (MNXM8400) + H2O (WATER)
Not balanced or not checked.
Compounds:
- Chondroitin sulfate A (GalNAc4S-GlcA), degradation product 1 (MNXM10936; biggM:cs_a_deg1)
- sulfate (MNXM58; chebi:16189), O4S, charge -2, SMILES O=S(=O)([O-])[O-]
- Chondroitin sulfate A (GalNAc4S-GlcA), free chain (MNXM8400; biggM:cs_a)
- H2O (WATER; mnx:WATER), H2O, charge 0, SMILES [H]O[H]

The same reaction in each source database:
- BiGG: Chondroitin sulfate A (GalNAc4S-GlcA), degradation product 1 + H+ + Sulfate = Chondroitin sulfate A (GalNAc4S-GlcA), free chain + H2O H2O

Names: N-acetylgalactosamine-4-sulfatase, lysosomal

Source identifiers: BiGG S4TASE1ly
MetaNetX MNXR104179
